Possible Homo sapiens genes, matched automatically to the figure's text: TLR2, TLR4, IL1B, IK, INA, JAK2

Caption: Cartoon depiction illustrating potential saturated free-fatty acid mechanisms that may underlie arrhythmogenic events. High-fat diet induce elevations of saturated free-fatty acids (SFFAs) leading to increased expression of proinflammatory cytokines in macrophages. Cardiac macrophages sense high concentrations of SFFAs through the toll-like receptor 2 (TLR2) and/or toll-like receptor 4 (TLR4) which induces expression of inflammatory target genes including tumor necrosis factor (TNF)-α and interleukin-6 (IL-6), by regulating the activities of nuclear factor-κB (NF-κB) (). SFFAs also induce interleukin-1β secretion via the NLRP3 inflammasome in macrophages, which is independent of the TLR4 pathway (). Hemichannels control the exchange of small molecules including ATP (). The released ATP binds to the cell-surface purinergic receptors P2X7R, and can control inflammation by regulating the release of pro-inflammatory cytokines (including IL-1β) (). There is a paucity of lipid studies involving the IL-6 signaling pathway, and therefore the molecular mechanisms of IL-6 modulation of cardiac function is poorly understood. In cardiomyocytes, IL-6 mediates its effect through its classical pathway. IL-6 binds to the glycoprotein 80 transmembrane IL-6 receptor (IL-6R) (), which leads to dimerization and activation of the signal transducing protein of glycoprotein 130 (gp130) and its downstream effector signaling molecules Janus kinase (JAK) 2/4 (; ; ). We hypothesize that SFFA mediated cardiac electrical remodeling that increase vulnerability to arrythmias may occur through SFFAs/TLR/NF-kB-IL-6 mediated altered gene and protein expression of ion channel subunits, trafficking and/or gating defects. Distinguishing among these signaling pathways is likely to provide mechanistic insights that will influence considerations of anti-cytokine therapy for the management of metabolic disorders and arrythmias. The black ? indicates that whether or how activation of JAK2/4 leads to remodeling of ion channel molecular partners is poorly understood. The black? (associated with the purple arrows), represents an unresolved role for IL-6 modulation of major cardiac ion channels (ICa, INa, IKr, and IKs) in lipotoxicity and pathogenesis of arrhythmias including long QT syndrome (LQTS) and atrial fibrillation (AF).
Paper: Cardiolipotoxicity, Inflammation, and Arrhythmias: Role for Interleukin-6 Molecular Mechanisms. Alessandra Alí, et al. Front Physiol. 2018;9:1866. PMC6330352, FIGURE 3
Pathway figure: Cartoon depiction illustrating potential saturated free-fatty acid mechanisms that may underlie arrhythmogenic events
